A biochemical reaction

Equation
(S)-Dihydroorotate + H2O <=> N-Carbamoyl-L-aspartate

Compounds
- H2O (C00001, H2O)
- (S)-Dihydroorotate (C00337, C5H6N2O4)
- N-Carbamoyl-L-aspartate (C00438, C5H8N2O5)

Substrate-product pairs
- (S)-Dihydroorotate / N-Carbamoyl-L-aspartate (RC00632)

Pathways
- Pyrimidine metabolism (map00240)
- Metabolic pathways (map01100)
- Biosynthesis of cofactors (map01240)

Modules
- De novo pyrimidine biosynthesis, glutamine (+ PRPP) => UMP (M00051)

The reaction described above: (S)-dihydroorotate amidohydrolase
KEGG reaction R01993

Enzymes
- dihydroorotase (EC 3.5.2.3)

Orthologs
- dihydroorotase (URA4, pyrC, K01465): budding yeast URA4; Arabidopsis PYR4; E. coli pyrC
- carbamoyl-phosphate synthase / aspartate carbamoyltransferase / dihydroorotase (CAD, K11540): human CAD

Cross-references
- RHEA: 24299
